MNXR181539: alcohol dehydrogenase [NAD(P)+]

Reaction: NADH (MNXM10) + crocetin dialdehyde (MNXM4535) = abieta-7,13-dien-18,18-diol (MNXM3524) + NAD(+) (MNXM8)
Not balanced or not checked.
Compounds:
- NADH (MNXM10; chebi:57945), C21H27N7O14P2, charge -2, SMILES NC(=O)C1=CN([C@@H]2O[C@H](COP(=O)([O-])OP(=O)([O-])OC[C@H]3O[C@@H](N4C=NC5=C4N=CN=C5N)[C@H](O)[C@@H]3O)[C@@H](O)[C@H]2O)C=CC1
- crocetin dialdehyde (MNXM4535; chebi:53166), C20H24O2, charge 0, SMILES C/C(C=O)=C\C=C\C(C)=C\C=C\C=C(C)\C=C\C=C(/C)C=O
- abieta-7,13-dien-18,18-diol (MNXM3524; chebi:63668), C20H32O2, charge 0, SMILES CC(C)C1=CC2=CC[C@@H]3[C@](C)(CCC[C@@]3(C)C(O)O)[C@H]2CC1
- NAD(+) (MNXM8; chebi:57540), C21H26N7O14P2, charge -1, SMILES NC(=O)C1=CC=C[N+]([C@@H]2O[C@H](COP(=O)([O-])OP(=O)([O-])OC[C@H]3O[C@@H](N4C=NC5=C4N=CN=C5N)[C@H](O)[C@@H]3O)[C@@H](O)[C@H]2O)=C1
EC numbers: 1.1.1.71 (alcohol dehydrogenase [NAD(P)(+)])

The same reaction in each source database:
- ModelSEED rxn36213 (alcohol dehydrogenase [NAD(P)+]; ALCOHOL-DEHYDROGENASE-NADP+-RXN.c.metaexp.CPD-8660_CPD-8692_NAD_NADH; alcohol dehydrogenase [NAD(P)]; alcohol:NAD(P)+ oxidoreductase; aldehyde reductase (NADPH/NADH); retinal reductase): NAD + abietadiene-diol = NADH + 7 H+ + Crocetin dialdehyde
